Relations of Homo sapiens H6PD in HumanCyc, through Pathway Commons
Pathway Commons derived these pairs by rule from the database's reactions. Any PMIDs belong to those reactions, and may not test the pair.

H6PD catalyses a step that follows the step catalysed by AGL [PMID 2961257, 19804362]; G6PC1 [PMID 2156506, 8211187, 8384451, 10349511, 11946414, 12831846 and 1 more]; G6PC2 [PMID 2156506, 8384451, 10349511, 11946414, 12831846, 14722102 and 1 more]; G6PC3 [PMID 2156506, 8384451, 10349511, 11946414, 12831846, 12965222 and 1 more]; GAA [PMID 5466143, 19804362]; GANC [PMID 19804362]; GBA1 [PMID 19804362]; GBA2 [PMID 19804362]; GBA3 [PMID 11389701, 19804362]; GLA [PMID 19804362]; GLB1 [PMID 19804362]; GLB1L3 [PMID 19804362]; LCT [PMID 6786877, 12594539, 19804362]; MGAM [PMID 4743896, 6814909, 19804362]; SI [PMID 807575, 19804362].
H6PD controls consumption of D-glucopyranose [PMID 19804362].
H6PD controls production of D-glucono-1,5-lactone [PMID 19804362].